superpathway of methanogenesis

Source: MetaCyc pathway diagram

Identifier: PWY-6830

Processes:
1. a [methyl-Co(III) trimethylamine-specific corrinoid protein] + coenzyme M => methyl-CoM + a [Co(I) trimethylamine-specific corrinoid protein] + H+
   catalysed by: MtbA
2. a [Co(I) trimethylamine-specific corrinoid protein] + H+ + trimethylamine => a [methyl-Co(III) trimethylamine-specific corrinoid protein] + dimethylamine
   catalysed by: MttB
3. coenzyme M + a [methyl-Co(III) dimethylamine-specific corrinoid protein] => methyl-CoM + H+ + a [Co(I) dimethylamine-specific corrinoid protein]
   catalysed by: MtbA
4. dimethylamine + a [Co(I) dimethylamine-specific corrinoid protein] + H+ => methylamine + a [methyl-Co(III) dimethylamine-specific corrinoid protein]
   catalysed by: dimethylamine--corrinoid protein Co-methyltransferase (needs or is activated by ATP) (inhibited by methylamine)
5. H+ + a [Co(I) methylamine-specific corrinoid protein] + methylamine => a [methyl-Co(III) methylamine-specific corrinoid protein] + ammonium
   catalysed by: MtmB
6. a [methyl-Co(III) methylamine-specific corrinoid protein] + coenzyme M => methyl-CoM + H+ + a [Co(I) methylamine-specific corrinoid protein]
   catalysed by: MtbA
7. H+ + a formylmethanofuran + THMPT <=> a methanofuran + 5-formyl-tetrahydromethanopterin
   catalysed by: Ftr
8. 5-formyl-tetrahydromethanopterin + H+ <=> H2O + 5,10-methenyltetrahydromethanopterin
   catalysed by: Mch; Mch (needs or is activated by Mg2+) (inhibited by Mn2+, 10-formyl-tetrahydromethanopterin); Mch (needs or is activated by Na+)
9. H2 + 5,10-methenyltetrahydromethanopterin <=> H+ + 5,10-methylene-tetrahydromethanopterin
   catalysed by: Hmd
10. a reduced coenzyme F420 + 5,10-methylene-tetrahydromethanopterin <=> N5-methyltetrahydromethanopterin + an oxidized coenzyme F420
   catalysed by: Mer
11. 2 Na+ + N5-methyltetrahydromethanopterin + coenzyme M <=> methyl-CoM + THMPT + 2 Na+
   catalysed by: methyl-H4MPT:coenzyme M methyltransferase (MtrH, MtrE, MtrC, MtrA, MtrF, MtrD, MtrB, MtrG) (needs or is activated by an iron-sulfur cluster [plasma membrane], Coα-[α-(5-hydroxybenzimidazolyl)]-cobamide [plasma membrane]) (inhibited by O2 [plasma membrane])
12. MeOH + H+ + a [Co(I) methanol-specific corrinoid protein] => H2O + a [methyl-Co(III) methanol-specific corrinoid protein]
   catalysed by: MtaB (needs or is activated by Coα-[α-(5-hydroxybenzimidazolyl)]-cobamide, Zn2+) (inhibited by PLP)
13. coenzyme M + a [methyl-Co(III) methanol-specific corrinoid protein] <=> methyl-CoM + a [Co(I) methanol-specific corrinoid protein] + H+
   catalysed by: MtaA (needs or is activated by Zn2+) (inhibited by EGTA, EDTA, o-phenanthroline)
14. 5-methyl-tetrahydrosarcinapterin + coenzyme M <=> methyl-CoM + tetrahydrosarcinapterin
   catalysed by: methyl-H4SPT:CoM methyltransferase
15. methyl-CoM + coenzyme B <=> CoB-CoM heterodisulfide + methane
   catalysed by: MCR II (MrtG, MrtB, MrtA); methyl-CoM reductase (McrB, McrA, McrG); methyl-coenzyme M reductase (McrB, McrA, McrG); MCR I (McrB, McrG, McrA) (needs or is activated by oxidized coenzyme F430, ATP, titanium (III) citrate) (inhibited by N-6-mercaptohexanoylthreonine phosphate, 3-bromopropanesulfonate, 2-bromoethanesulfonate, N-8-mercaptooctanoylthreonine phosphate, 2-azidoethanesulfonate, 4-bromobutanesulfonate)
16. acetate + ATP <=> acetyl phosphate + ADP
   catalysed by: acetate kinase; Ack (needs or is activated by Mg2+) (inhibited by diethylpyrocarbonate, phenylglyoxal); AckA; AckA (needs or is activated by Mn2+) (inhibited by p-hydroxymercuribenzoate, Hg2+); PurT; acetate kinase (needs or is activated by Mg2+); AckA (needs or is activated by Mg2+) (inhibited by p-chloromercuribenzoate); 129982 [chloroplast]; EutQ; EutP
17. acetyl phosphate + coenzyme A <=> acetyl-CoA + phosphate
   catalysed by: Pta; Pta (needs or is activated by ammonium, K+) (inhibited by Na+); Cre09.g396650.t1.1 [chloroplast]; EutD (needs or is activated by pyruvate); phosphate acetyltransferase; phosphotransacetylase; PduL; Pta (needs or is activated by Mg2+, ammonium chloride) (inhibited by ammonium sulfate); Pta (needs or is activated by phosphoenolpyruvate, pyruvate) (inhibited by phosphoenolpyruvate, ATP, pyruvate, ADP, NADH, NADPH); Pta [plasma membrane] (needs or is activated by K+ [plasma membrane]) (inhibited by arsenate [plasma membrane], phosphate [plasma membrane], Na+ [plasma membrane], sulfate [plasma membrane])
18. a [Co(I) corrinoid Fe-S protein] + acetyl-CoA + H+ => coenzyme A + CO + a [methyl-Co(III) corrinoid Fe-S protein]
   catalysed by: CdhC
19. CO + H2O + 2 an oxidized ferredoxin [iron-sulfur] cluster => 2 a reduced ferredoxin [iron-sulfur] cluster + 2 H+ + CO2
   catalysed by: carbon monoxide dehydrogenase (CooF, CooS) (needs or is activated by C-cluster, a [4Fe-4S] iron-sulfur cluster) (inhibited by O2); acetyl-CoA decarbonylase/synthase complex α2ε2 component (CdhB, CdhA) (needs or is activated by Zn2+, Ni2+, a [4Fe-4S] iron-sulfur cluster) (inhibited by hydrogen cyanide)
20. a formylmethanofuran + H2O + 2 an oxidized ferredoxin [iron-sulfur] cluster <=> a methanofuran + CO2 + H+ + 2 a reduced ferredoxin [iron-sulfur] cluster
   catalysed by: formylmethanofuran dehydrogenase, tungsten enzyme (FwdB, FwdD, FwdA, FwdC); formylmethanofuran dehydrogenase, molybdenum enzyme (FmdC, FmdB, FwdA) (needs or is activated by guanylyl molybdenum cofactor) (inhibited by hydrogen cyanide); formylmethanofuran dehydrogenase (FmdA, FmdC, FmdE, FmdB, FmdD, FmdF) (needs or is activated by guanylyl molybdenum cofactor, a [4Fe-4S] iron-sulfur cluster) (inhibited by hydrogen cyanide)
21. H+ + 5-methyl-tetrahydrosarcinapterin + a [Co(I) corrinoid Fe-S protein] <=> a [methyl-Co(III) corrinoid Fe-S protein] + tetrahydrosarcinapterin
   catalysed by: acetyl-CoA decarbonylase/synthase complex γδ component (CdhE, CdhD)
